Gene expression of SOCS3 by STAT dimer ( JAK-STAT pathway and regulation pathway Diagram )
Source: INOH, through Pathway Commons. Organism: Homo sapiens.
Genes (7): STAT1, STAT2, STAT3, STAT4, STAT5A, STAT5B, STAT6
Pathway Commons derived these pairs by rule from the database's reactions. Any PMIDs belong to those reactions, and may not test the pair. Where INOH names a whole class, such as kinases, every member is listed, tested or not.

Binary relations derived from the pathway's reactions:
- Found in complexes with one another: STAT1, STAT2, STAT3, STAT4, STAT5A, STAT5B, STAT6 [PMID 8662591, 8943351, 12039028, 12040185, 14681455, 15561601 and 2 more].